Level of organisation: Molecular
Cell type: cell
Organ: organ
Downstream events: Repression of Gbx2 expression
Taxa (evidence): Homo sapiens (high), zebra fish (high)
Life stages: All life stages (high)
Sex: Unspecific (high)

Name: GSK3beta inactivation
Key event 1647, AOP-Wiki

Part of:
- GSK3beta inactivation leading to increased mortality via defects in developing inner ear (AOP 410, as molecular initiating event)

How it works:
The protein encoded by gsk3b gene is a serine-threonine kinase belonging to the glycogen synthase kinase subfamily. It is a negative regulator of glucose homeostasis and is involved in energy metabolism, inflammation, ER-stress, mitochondrial dysfunction, and apoptotic pathways. Defects in this gene have been associated with Parkinson disease and Alzheimer disease (GSK3B Gene - GeneCards). GSK3b has been identified within mitochondria (Hoshi et al., 1996), as well as in the cytoplasm (Anichtchik et al., 2008).
GSK3b kinase is constitutively active in resting cells and undergoes a rapid and transient inhibition in response to a number of external signals. GSK3b activity is regulated by site-specific phosphorylation. Full activity of GSK3b generally requires phosphorylation at tyrosine 216 (Tyr216), and conversely, phosphorylation at serine 9 (Ser9) inhibits GSK3b activity. Phosphorylation of Ser9 is the most common and important regulatory mechanism. Many kinases are capable of phosphorylating Ser9, including p70 S6 kinase, extracellular signal-regulated kinases (ERKs), p90Rsk (also called MAP-KAP kinase-1), protein kinase B (also called Akt), certain isoforms of protein kinase C (PKC) and cyclic AMP-dependent protein kinase (protein kinase A, PKA). In opposition to the inhibitory modulation of GSK3b that occurs by serine phosphorylation, tyrosine phosphorylation of GSK3b increases the enzyme’s activity (Grimes and Jope, 2001; Luo, 2012).
・Glycogen synthase kinase 3beta (GSK3 beta) is inhibited by CHIR99021 (C. H. Li et al., 2017; C. C. Liu et al., 2016; Sineva & Pospelov, 2010).
・Glycogen synthase kinase 3beta (GSK3 beta) is inhibited by BIO (6-bromoindirubin-3’-oxime) (Mohammed et al., 2016; Sineva & Pospelov, 2010).
・Kenpaullone is a dual inhibitor for GSK3 alpha/beta and HPK1/GCK-like kinase (Y. M. Yang et al., 2013; Yao et al., 1999).
・CHIR and BIO treatments lead to a slight upregulation of the primary transcripts of the miR-302-367 cluster and miR-181 family of miRNAs, which activate Wnt/beta-catenin signaling (Y. Wu et al., 2015).
・SB216763 inhibits GSK3beta (Naujok et al., 2014).
・TWS119 inhibits GSK3beta (Tang et al., 2018).
・CHIR98014 inhibits GSK3beta (Guerrero et al., 2014; Lian et al., 2014).

How it is measured or detected:
Inactivation of GSK3 beta is measured by Wnt/beta-catenin activity assay, in which the vector containing the firefly luciferase gene controlled by TCF/LEF binding sites is transfected in the cells (Naujok et al., 2014). Phosphorylation of GSK3beta at residue Ser9 leads to the inactivation of GSK3beta. Phosphorylation of GSK3 beta is measured by immunoblotting with anti-phospho-GSK3beta (Huang et al., 2019).

Taxonomic applicability:
Phosphorylation of GSK3beta is induced, which means the inactivation of GSK3beta, in Homo sapiens (Huang et al., 2019). Evidence for this KE is also provided for zebrafish (Anichtchik et al., 2008; Wang et al. 2018)

References:
Anichtchik, O. et al. (2008) ‘Loss of PINK1 function affects development and results in neurodegeneration in zebrafish’, Journal of Neuroscience, 28(33), pp. 8199–8207. doi: 10.1523/JNEUROSCI.0979-08.2008
Grimes, C. A. and Jope, R. S. (2001) ‘The multifaceted roles of glycogen synthase kinase 3β in cellular signaling’, Progress in Neurobiology, 65(4), pp. 391–426. doi: 10.1016/S0301-0082(01)00011-9
GSK3B Gene - GeneCards | GSK3B Protein | GSK3B Antibody (no date). Available at: https://www.genecards.org/cgi-bin/carddisp.pl?gene=GSK3B (Accessed: 3 October 2021)
Guerrero, F., Herencia, C., Almaden, Y., Martinez-Moreno, J. M., Montes de Oca, A., Rodriguez-Ortiz, M. E., . . . Munoz-Castaneda, J. R. (2014). TGF-beta prevents phosphate-induced osteogenesis through inhibition of BMP and Wnt/beta-catenin pathways. PLoS One, 9(2), e89179. Retrieved from https://www.ncbi.nlm.nih.gov/pubmed/24586576. doi:10.1371/journal.pone.0089179
Hoshi, M. et al. (1996) Regulation of mitochondrial pyruvate dehydrogenase activity by tau protein kinase I/glycogen synthase kinase 3p3 in brain, Neurobiology
Huang, J. Q., Wei, F. K., Xu, X. L., Ye, S. X., Song, J. W., Ding, P. K., . . . Gong, L. Y. (2019). SOX9 drives the epithelial-mesenchymal transition in non-small-cell lung cancer through the Wnt/beta-catenin pathway. J Transl Med, 17(1), 143. Retrieved from https://www.ncbi.nlm.nih.gov/pubmed/31060551. doi:10.1186/s12967-019-1895-2
Li, C. H., Liu, C. W., Tsai, C. H., Peng, Y. J., Yang, Y. H., Liao, P. L., . . . Kang, J. J. (2017). Cytoplasmic aryl hydrocarbon receptor regulates glycogen synthase kinase 3 beta, accelerates vimentin degradation, and suppresses epithelial-mesenchymal transition in non-small cell lung cancer cells. Arch Toxicol, 91(5), 2165-2178. Retrieved from https://www.ncbi.nlm.nih.gov/pubmed/27752740. doi:10.1007/s00204-016-1870-0
Lian, X., Bao, X., Al-Ahmad, A., Liu, J., Wu, Y., Dong, W., . . . Palecek, S. P. (2014). Efficient differentiation of human pluripotent stem cells to endothelial progenitors via small-molecule activation of WNT signaling. Stem Cell Reports, 3(5), 804-816. Retrieved from https://www.ncbi.nlm.nih.gov/pubmed/25418725. doi:10.1016/j.stemcr.2014.09.005
Liu, C. C., Cai, D. L., Sun, F., Wu, Z. H., Yue, B., Zhao, S. L., . . . Yan, D. W. (2016). FERMT1 mediates epithelial–mesenchymal transition to promote colon cancer metastasis via modulation of β-catenin transcriptional activity. Oncogene, 36, 1779. Retrieved from https://doi.org/10.1038/onc.2016.339. doi:10.1038/onc.2016.339 https://www.nature.com/articles/onc2016339 - supplementary-information
Luo, J. (2012) ‘The role of GSK3beta in the development of the central nervous system’, Front. Biol, 7(3), pp. 212–220. doi: 10.1007/s11515-012-1222-2
Mohammed, M. K., Shao, C., Wang, J., Wei, Q., Wang, X., Collier, Z., . . . Lee, M. J. (2016). Wnt/beta-catenin signaling plays an ever-expanding role in stem cell self-renewal, tumorigenesis and cancer chemoresistance. Genes Dis, 3(1), 11-40. Retrieved from https://www.ncbi.nlm.nih.gov/pubmed/27077077. doi:10.1016/j.gendis.2015.12.004
Naujok, O., Lentes, J., Diekmann, U., Davenport, C., & Lenzen, S. (2014). Cytotoxicity and activation of the Wnt/beta-catenin pathway in mouse embryonic stem cells treated with four GSK3 inhibitors. BMC Res Notes, 7, 273. Retrieved from https://www.ncbi.nlm.nih.gov/pubmed/24779365. doi:10.1186/1756-0500-7-273
Sineva, G. S., & Pospelov, V. A. (2010). Inhibition of GSK3beta enhances both adhesive and signalling activities of beta-catenin in mouse embryonic stem cells. Biol Cell, 102(10), 549-560. Retrieved from https://www.ncbi.nlm.nih.gov/pubmed/20626347. doi:10.1042/BC20100016
Tang, Y. Y., Sheng, S. Y., Lu, C. G., Zhang, Y. Q., Zou, J. Y., Lei, Y. Y., . . . Hong, H. (2018). Effects of Glycogen Synthase Kinase-3beta Inhibitor TWS119 on Proliferation and Cytokine Production of TILs From Human Lung Cancer. J Immunother, 41(7), 319-328. Retrieved from https://www.ncbi.nlm.nih.gov/pubmed/29877972. doi:10.1097/CJI.0000000000000234
Wang, Z. et al. (2018) ‘The role of gastrulation brain homeobox 2 (gbx2) in the development of the ventral telencephalon in zebrafish embryos’, Differentiation, 99(December 2017), pp. 28–40. doi: 10.1016/j.diff.2017.12.005
Wu, Y., Liu, F., Liu, Y., Liu, X., Ai, Z., Guo, Z., & Zhang, Y. (2015). GSK3 inhibitors CHIR99021 and 6-bromoindirubin-3'-oxime inhibit microRNA maturation in mouse embryonic stem cells. Sci Rep, 5, 8666. Retrieved from https://www.ncbi.nlm.nih.gov/pubmed/25727520. doi:10.1038/srep08666
Yang, Y. M., Gupta, S. K., Kim, K. J., Powers, B. E., Cerqueira, A., Wainger, B. J., . . . Rubin, L. L. (2013). A small molecule screen in stem-cell-derived motor neurons identifies a kinase inhibitor as a candidate therapeutic for ALS. Cell Stem Cell, 12(6), 713-726. Retrieved from https://www.ncbi.nlm.nih.gov/pubmed/23602540. doi:10.1016/j.stem.2013.04.003
Yao, Z., Zhou, G., Wang, X. S., Brown, A., Diener, K., Gan, H., & Tan, T. H. (1999). A novel human STE20-related protein kinase, HGK, that specifically activates the c-Jun N-terminal kinase signaling pathway. J Biol Chem, 274(4), 2118-2125. Retrieved from https://www.ncbi.nlm.nih.gov/pubmed/9890973.